Pathway figure: Simplified diagram of cellular glucose metabolism, illustrating key metabolites and enzymes of glycolysis, pentose phosphate pathway, Krebs cycle, and oxidative phosphorylation, which were measured in the experiment
Paper: Brain Metabolic Alterations in Rats Showing Depression-Like and Obesity Phenotypes. Katarzyna Głombik, et al. Neurotox Res. 2020;37(2):406-424. PMC6989625, S1

Caption: The simplified diagram of cellular glucose metabolism, illustrating key metabolites and enzymes of glycolysis, pentose phosphate pathway, Krebs cycle, and oxidative phosphorylation, which were measured in the experiment
